Curated chemical-gene interactions, Comparative Toxicogenomics Database
Organism: Oncorhynchus mykiss

Interactions in context:
- the compound binds to and results in increased activity of ESR1 protein (PMID 9460653)

Compound: dichlorfop-methyl (MeSH C012891)
